NF-kappa B signaling pathway
KEGG reference pathway map04064
Class: Environmental Information Processing > Signal transduction

Nuclear factor-kappa B (NF-kappa B) is the generic name of a family of transcription factors that function as dimers and regulate genes involved in immunity, inflammation and cell survival. There are several pathways leading to NF-kappa B-activation. The canonical pathway is induced by tumour necrosis factor-alpha (TNF-alpha), interleukin-1 (IL-1) or byproducts of bacterial and viral infections. This pathway relies on IKK- mediated IkappaB-alpha phosphorylation on Ser32 and 36, leading to its degradation, which allows the p50/p65 NF-kappa B dimer to enter the nucleus and activate gene transcription. Atypical pathways are IKK-independent and rely on phosphorylation of IkappaB-alpha on Tyr42 or on Ser residues in IkappaB-alpha PEST domain. The non-canonical pathway is triggered by particular members of the TNFR superfamily, such as lymphotoxin-beta (LT-beta) or BAFF. It involves NIK and IKK-alpha-mediated p100 phosphorylation and processing to p52, resulting in nuclear translocation of p52/RelB heterodimers.

## Interactions and regulation
  Key: -> activation, -| inhibition, => induced expression, =| repressed expression, --- binding, -+- dissociation, ..> indirect effect, -/- lost interaction, ... state change.
  TRAV/TRBV --- ZAP70
  ZAP70 -> LAT (phosphorylation)
  LAT -> PLCG1
  PRKCQ -> CARD10/CARD11/CARD14 (phosphorylation)
  IL1B -> IL1R1
  IL1R1 -> the complex of IRAK1/IRAK4 + MYD88 + TRAF6
  the complex of IRAK1/IRAK4 + MYD88 + TRAF6 -> the complex of MAP3K7IP1/MAP3K7IP2/MAP3K7IP3 + MAP3K7
  IGH --- SYK
  SYK -> BTK (phosphorylation)
  the complex of BTK + BLNK -> PLCG2
  PRKCB -> CARD10/CARD11/CARD14 (phosphorylation)
  TNF -> TNFRSF1A
  TNFRSF1A -> the complex of TRAF2/TRAF5 + RIPK1 + TRADD
  the complex of TRAF2/TRAF5 + RIPK1 + TRADD -> the complex of MAP3K7IP1/MAP3K7IP2/MAP3K7IP3 + MAP3K7
  EDA -> EDAR
  EDAR --- EDARADD
  EDARADD --- TRAF6
  TRAF6 -> the complex of MAP3K7IP1/MAP3K7IP2/MAP3K7IP3 + MAP3K7
  EDA -> EDA2R
  EDA2R --- the complex of TRAF3 + TRAF6
  the complex of TRAF3 + TRAF6 -> the complex of MAP3K7IP1/MAP3K7IP2/MAP3K7IP3 + MAP3K7
  BIRC2_3 ubiquitinates RIPK1
  CYLD -| TRAF6
  MAP3K7 -> IKBKB (phosphorylation)
  IKBKB phosphorylates NFKBIA
  NFKBIA -+- the complex of NFKB1 + RELA
  the complex of NFKB1 + RELA => BIRC2_3; XIAP; BCL2L1; BCL2; GADD45; TRAF1/TRAF2; BCL2A1; NFKB2; IL8; IL1B; TNF; TNFAIP3; NFKBIA; PTGS2; CCL4; CXCL1_2_3; VCAM1
  NFKB1 => CFLAR
  CD14 -> TLR4
  TLR4 -> the complex of TIRAP + MYD88; the complex of TIRP + TRIF
  the complex of TIRP + TRIF -> the complex of RIPK1 + TRAF6
  the complex of RIPK1 + TRAF6 -> the complex of MAP3K7IP1/MAP3K7IP2/MAP3K7IP3 + MAP3K7
  the complex of TIRAP + MYD88 -> the complex of IRAK1/IRAK4 + TRAF6
  the complex of IRAK1/IRAK4 + TRAF6 -> the complex of MAP3K7IP1/MAP3K7IP2/MAP3K7IP3 + MAP3K7
  TRIM25 ubiquitinates RIGI
  RIGI -> TRAF2/TRAF6
  TRAF2/TRAF6 -> the complex of MAP3K7IP1/MAP3K7IP2/MAP3K7IP3 + MAP3K7
  PPP1R13L -| RELA
  TNFSF5 -> TNFRSF5
  TNFRSF5 --- TRAF6; the complex of TRAF2 + TRAF3
  the complex of TRAF2 + TRAF3 -> MAP3K14
  MAP3K14 -> IKBKA (phosphorylation)
  IKBKA -> NFKB2 (phosphorylation)
  BIRC2_3 ubiquitinates TRAF3
  CSNK2A/CSNK2B phosphorylates NFKBIA
  NFKBIA -+- the complex of NFKB1 + RELA
  the complex of NFKB1 + RELA => BCL2L1; BCL2A1
  NFKBIA -+- the complex of NFKB1 + RELA
  the complex of NFKB1 + RELA => PLAU; BCL2L1
  TNFSF11 -> TNFRSF11A
  TNFRSF11A --- the complex of TRAF6 + TRAF2
  the complex of TRAF6 + TRAF2 -> MAP3K14; the complex of MAP3K7IP1/MAP3K7IP2/MAP3K7IP3 + MAP3K7
  the complex of LTA + LTB -> TNFRSF3
  TNFRSF3 --- the complex of TRAF2 + TRAF5; the complex of TRAF2 + TRAF3
  the complex of TRAF2 + TRAF5 -> MAP3K14
  MAP3K14 -> the complex of MAP3K7IP1/MAP3K7IP2/MAP3K7IP3 + MAP3K7
  the complex of TRAF2 + TRAF3 -> MAP3K14
  TNFSF14 -> TNFRSF3
  TNFSF13B -> TNFRSF13C
  TNFRSF13C --- the complex of TRAF2 + TRAF3
  the complex of TRAF2 + TRAF3 -> MAP3K14; BTK
  BTK -> the complex of IKBKG + IKBKA + IKBKB
  EDA2R --- the complex of TRAF3 + TRAF6
  the complex of TRAF3 + TRAF6 -> MAP3K14
  the complex of RELB + NFKB2 => CCL13; CCL19; CCL21; CXCL12; TNFSF13B; ICAM1

## Orthologs on the map
  phosphatidylinositol phospholipase C, gamma-1 (PLCG1, K01116) [EC 3.1.4.11]: human PLCG1
  urokinase plasminogen activator (PLAU, K01348) [EC 3.4.21.73]: human PLAU
  apoptosis regulator Bcl-2 (BCL2, K02161): human BCL2
  hematopoietic Bcl-2-related protein A1 (BCL2A1, K02162): human BCL2A1
  nuclear factor NF-kappa-B p105 subunit (NFKB1, K02580): human NFKB1
  receptor-interacting serine/threonine-protein kinase 1 (RIPK1, RIP1, K02861) [EC 2.7.11.1]: human RIPK1
  casein kinase II subunit alpha (CSNK2A, K03097) [EC 2.7.11.1]: human CSNK2A1, CSNK2A2, CSNK2A3; budding yeast CKA1, CKA2
  casein kinase II subunit beta (CSNK2B, K03115): human CSNK2B; budding yeast CKB1, CKB2
  tumor necrosis factor superfamily, member 2 (TNF, TNFA, K03156): human TNF
  lymphotoxin beta (TNF superfamily, member 3) (LTB, TNFC, K03157): human LTB
  tumor necrosis factor receptor superfamily member 1A (TNFRSF1A, TNFR1, K03158): human TNFRSF1A
  lymphotoxin beta receptor TNFR superfamily member 3 (TNFRSF3, LTBR, K03159): human LTBR
  tumor necrosis factor receptor superfamily member 5 (TNFRSF5, CD40, K03160): human CD40
  tumor necrosis factor ligand superfamily member 5 (TNFSF5, CD40L, K03161): human CD40LG
  tumor necrosis factor receptor type 1-associated DEATH domain protein (TRADD, K03171): human TRADD
  TNF receptor-associated factor 1 (TRAF1, K03172): human TRAF1
  TNF receptor-associated factor 2 (TRAF2, K03173) [EC 2.3.2.27]: human TRAF2
  TNF receptor-associated factor 3 (TRAF3, K03174): human TRAF3
  TNF receptor-associated factor 6 (TRAF6, K03175) [EC 2.3.2.27]: human TRAF6
  interleukin 1 receptor type I (IL1R1, CD121a, K04386): human IL1R1
  monocyte differentiation antigen CD14 (CD14, K04391): human CD14
  growth arrest and DNA-damage-inducible protein (GADD45, K04402): human GADD45G, GADD45A, GADD45B
  TAK1-binding protein 1 (MAP3K7IP1, TAB1, K04403): human TAB1
  TAK1-binding protein 2 (MAP3K7IP2, TAB2, K04404): human TAB2
  mitogen-activated protein kinase kinase kinase 7 (MAP3K7, TAK1, K04427) [EC 2.7.11.25]: human MAP3K7
  mitogen-activated protein kinase kinase kinase 14 (MAP3K14, NIK, K04466) [EC 2.7.11.25]: human MAP3K14
  inhibitor of nuclear factor kappa-B kinase subunit alpha (IKBKA, IKKA, K04467) [EC 2.7.11.10]: human CHUK
  nuclear factor of kappa light polypeptide gene enhancer in B-cells 2 (NFKB2, K04469): human NFKB2
  interleukin 1 beta (IL1B, K04519): human IL1B
  Bcl-2-like 1 (apoptosis regulator Bcl-X) (BCL2L1, bcl-xL, K04570): human BCL2L1
  CASP8 and FADD-like apoptosis regulator (CFLAR, FLIP, K04724): human CFLAR
  E3 ubiquitin-protein ligase XIAP (XIAP, BIRC4, K04725) [EC 2.3.2.27]: human XIAP
  serine-protein kinase ATM (ATM, TEL1, K04728) [EC 2.7.11.1]: human ATM; budding yeast TEL1
  myeloid differentiation primary response protein MyD88 (MYD88, K04729): human MYD88
  interleukin-1 receptor-associated kinase 1 (IRAK1, K04730) [EC 2.7.11.1]: human IRAK1
  interleukin-1 receptor-associated kinase 4 (IRAK4, K04733) [EC 2.7.11.1]: human IRAK4
  NF-kappa-B inhibitor alpha (NFKBIA, K04734): human NFKBIA
  transcription factor p65 (RELA, K04735): human RELA
  tumor necrosis factor receptor superfamily member 11A (TNFRSF11A, RANK, K05147): human TNFRSF11A
  tumor necrosis factor receptor superfamily member 13C (TNFRSF13C, BAFFR, K05151): human TNFRSF13C
  tumor necrosis factor receptor superfamily member EDAR (EDAR, K05162): human EDAR
  tumor necrosis factor receptor superfamily member 27 (EDA2R, TNFRSF27, K05163): human EDA2R
  lipopolysaccharide-binding protein (LBP, K05399): human LBP
  lymphocyte antigen 96 (LY96, MD-2, K05400): human LY96
  toll-interleukin 1 receptor (TIR) domain-containing adaptor protein (TIRAP, K05403): human TIRAP
  TRIF-related adaptor molecule (TIRP, TRAM, K05409): human TICAM2
  lymphotoxin alpha (TNF superfamily, member 1) (LTA, TNFB, K05468): human LTA
  tumor necrosis factor ligand superfamily member 11 (TNFSF11, RANKL, K05473): human TNFSF11
  tumor necrosis factor ligand superfamily member 13B (TNFSF13B, TNFSF20, K05476): human TNFSF13B
  tumor necrosis factor ligand superfamily member 14 (TNFSF14, LIGHT, K05477): human TNFSF14
  ectodysplasin-A (EDA, K05480): human EDA
  C-X-C motif chemokine 1/2/3 (CXCL1_2_3, GRO, K05505): human CXCL1, CXCL2, CXCL3
  C-C motif chemokine 19 (CCL19, ELC, K05512): human CCL19
  toll-like receptor adapter molecule 1 (TRIF, K05842): human TICAM1
  tyrosine-protein kinase Lyn (LYN, K05854) [EC 2.7.10.2]: human LYN
  spleen tyrosine kinase (SYK, K05855) [EC 2.7.10.2]: human SYK
  lymphocyte cell-specific protein tyrosine kinase (LCK, K05856) [EC 2.7.10.2]: human LCK
  phosphatidylinositol phospholipase C, gamma-2 (PLCG2, K05859) [EC 3.1.4.11]: human PLCG2
  intercellular adhesion molecule 1 (ICAM1, CD54, K06490): human ICAM1
  vascular cell adhesion molecule 1 (VCAM1, CD106, K06527): human VCAM1
  immunoglobulin heavy chain (IGH, K06856): human IGH
  inhibitor of nuclear factor kappa-B kinase subunit beta (IKBKB, IKKB, K07209) [EC 2.7.11.10]: human IKBKB
  inhibitor of nuclear factor kappa-B kinase subunit gamma (IKBKG, IKKG, K07210): human IKBKG
  tyrosine-protein kinase ZAP-70 (ZAP70, K07360) [EC 2.7.10.2]: human ZAP70
  linker for activation of T cells family member 1 (LAT, K07362): human LAT
  caspase recruitment domain-containing protein 11 (CARD11, K07367): human CARD11
  B-cell CLL/lymphoma 10 (BCL10, K07368): human BCL10
  mucosa-associated lymphoid tissue lymphoma translocation protein 1 (MALT1, K07369) [EC 3.4.22.-]: human MALT1
  Bruton agammaglobulinemia tyrosine kinase (BTK, K07370) [EC 2.7.10.2]: human BTK
  B-cell linker protein (BLNK, K07371): human BLNK
  ubiquitin carboxyl-terminal hydrolase CYLD (CYLD, USLP2, K08601) [EC 3.4.19.12]: human CYLD
  transcription factor RelB (RELB, K09253): human RELB
  TNF receptor-associated factor 5 (TRAF5, K09849): human TRAF5
  interleukin 8 (IL8, CXCL8, K10030): human CXCL8
  C-X-C motif chemokine 12 (CXCL12, K10031): human CXCL12
  leucine-rich repeats and death domain-containing protein (LRDD, PIDD, K10130): human PIDD1
  toll-like receptor 4 (TLR4, CD284, K10160): human TLR4
  ubiquitin-conjugating enzyme E2 I (UBE2I, UBC9, K10577): human UBE2I; budding yeast UBC9
  tripartite motif-containing protein 25 (TRIM25, EFP, K10652) [EC 2.3.2.27]: human TRIM25
  T cell receptor alpha chain V region (TRAV, K10784)
  T-cell receptor beta chain V region (TRBV, K10785)
  tumor necrosis factor, alpha-induced protein 3 (TNFAIP3, A20, K11859) [EC 3.4.19.12]: human TNFAIP3
  prostaglandin-endoperoxide synthase 2 (PTGS2, COX2, K11987) [EC 1.14.99.1]: human PTGS2
  ATP-dependent RNA helicase DDX58 (RIGI, DDX58, K12646) [EC 5.6.2.6]: human RIGI
  TAK1-binding protein 3 (MAP3K7IP3, TAB3, K12793): human TAB3
  C-C motif chemokine 4 (CCL4, K12964): human 101060278, CCL4L1, CCL4, CCL4L2
  baculoviral IAP repeat-containing protein 2/3 (BIRC2_3, K16060): human BIRC2, BIRC3
  C-C motif chemokine 21 (CCL21, SLC, K16062): human CCL21
  E3 SUMO-protein ligase PIAS4 (PIAS4, K16065) [EC 2.3.2.27]: human PIAS4
  ELKS/RAB6-interacting/CAST family member 1 (ERC1, CAST2, K16072): human ERC1
  C-C motif chemokine 13 (CCL13, K16595): human CCL13
  novel protein kinase C theta type (PRKCQ, K18052) [EC 2.7.11.13]: human PRKCQ
  classical protein kinase C beta type (PRKCB, K19662) [EC 2.7.11.13]: human PRKCB
  caspase recruitment domain-containing protein 10 (CARD10, K20912): human CARD10
  caspase recruitment domain-containing protein 14 (CARD14, K20913): human CARD14
  ectodysplasin-A receptor-associated adapter protein (EDARADD, K23324): human EDARADD
  poly [ADP-ribose] polymerase 1 (PARP1, K24070) [EC 2.4.2.30]: human PARP1
  RelA-associated inhibitor (PPP1R13L, K27356): human PPP1R13L

## Compounds
  Calcium cation (C00076)
  Diacylglycerol (C00165)
  D-myo-Inositol 1,4,5-trisphosphate (C01245)

## Network elements (human)
  TNF-NFKB signaling pathway (N00151)
  CD40-NFKB signaling pathway (N00505)
  LIGHT-HVEM-NFKB signaling pathway (N00559)
  EDA-EDAR signaling pathway (N01797)
  TNFSF11-TNFRSF11A signaling pathway (N01798)

## Related pathways
  Proteasome (map03050)
  Calcium signaling pathway (map04020)
  Cytokine-cytokine receptor interaction (map04060)
  Ubiquitin mediated proteolysis (map04120)
  Apoptosis (map04210)
  Osteoclast differentiation (map04380)
  Toll-like receptor signaling pathway (map04620)
  RIG-I-like receptor signaling pathway (map04622)
  T cell receptor signaling pathway (map04660)
  B cell receptor signaling pathway (map04662)

## References
  Oeckinghaus A et al. Crosstalk in NF-kappaB signaling pathways. Nat Immunol 12:695-708 (2011) doi:10.1038/ni.2065
  Gloire G and Piette J. Redox regulation of nuclear post-translational modifications during NF-kappaB activation. Antioxid Redox Signal 11:2209-22 (2009) doi:10.1089/ARS.2009.2463
  Perkins ND. Integrating cell-signalling pathways with NF-kappaB and IKK function. Nat Rev Mol Cell Biol 8:49-62 (2007) doi:10.1038/nrm2083
  Lindstrom TM and Bennett PR. The role of nuclear factor kappa B in human labour. Reproduction 130:569-81 (2005) doi:10.1530/rep.1.00197
  Razani B et al. Non-canonical NF-kappaB signaling activation and regulation: principles and perspectives. Immunol Rev 244:44-54 (2011) doi:10.1111/j.1600-065X.2011.01059.x
  Sun SC. Non-canonical NF-kappaB signaling pathway. Cell Res 21:71-85 (2011) doi:10.1038/cr.2010.177
  Neumann M and Naumann M. Beyond IkappaBs: alternative regulation of NF-kappaB activity. FASEB J 21:2642-54 (2007) doi:10.1096/fj.06-7615rev
  Verhelst K et al. Regulation of TNF-induced NF-kappaB activation by different cytoplasmic ubiquitination events. Cytokine Growth Factor Rev 22:277-86 (2011) doi:10.1016/j.cytogfr.2011.11.002
  Rickert RC et al. Signaling by the tumor necrosis factor receptor superfamily in B-cell biology and disease. Immunol Rev 244:115-33 (2011) doi:10.1111/j.1600-065X.2011.01067.x
  Naude PJ et al. Tumor necrosis factor receptor cross-talk. FEBS J 278:888-98 (2011) doi:10.1111/j.1742-4658.2011.08017.x
  Grivennikov SI et al. Intracellular signals and events activated by cytokines of the tumor necrosis factor superfamily: From simple paradigms to complex mechanisms. Int Rev Cytol 252:129-61 (2006) doi:10.1016/S0074-7696(06)52002-9
  Wada T et al. RANKL-RANK signaling in osteoclastogenesis and bone disease. Trends Mol Med 12:17-25 (2006) doi:10.1016/j.molmed.2005.11.007
  Schulze-Luehrmann J and Ghosh S. Antigen-receptor signaling to nuclear factor kappa B. Immunity 25:701-15 (2006) doi:10.1016/j.immuni.2006.10.010
  Weil R and Israel A. T-cell-receptor- and B-cell-receptor-mediated activation of NF-kappaB in lymphocytes. Curr Opin Immunol 16:374-81 (2004) doi:10.1016/j.coi.2004.03.003
  Siebenlist U et al. Control of lymphocyte development by nuclear factor-kappaB. Nat Rev Immunol 5:435-45 (2005) doi:10.1038/nri1629
  Lucas PC et al. NF-kappaB signaling in lymphocytes: a new cast of characters. J Cell Sci 117:31-9 (2004) doi:10.1242/jcs.00904
  Khan WN. B cell receptor and BAFF receptor signaling regulation of B cell homeostasis. J Immunol 183:3561-7 (2009) doi:10.4049/jimmunol.0800933
  Vallabhapurapu S and Karin M. Regulation and function of NF-kappaB transcription factors in the immune system. Annu Rev Immunol 27:693-733 (2009) doi:10.1146/annurev.immunol.021908.132641
  Hacker H and Karin M. Regulation and function of IKK and IKK-related kinases. Sci STKE 2006:re13 (2006) doi:10.1126/stke.3572006re13
  Sabatel H et al. Importance of PIKKs in NF-kappaB activation by genotoxic stress. Biochem Pharmacol 82:1371-83 (2011) doi:10.1016/j.bcp.2011.07.105
  Miyamoto S. Nuclear initiated NF-kappaB signaling: NEMO and ATM take center stage. Cell Res 21:116-30 (2011) doi:10.1038/cr.2010.179
  Brzoska K and Szumiel I. Signalling loops and linear pathways: NF-kappaB activation in response to genotoxic stress. Mutagenesis 24:1-8 (2009) doi:10.1093/mutage/gen056
  Wu ZH and Miyamoto S. Many faces of NF-kappaB signaling induced by genotoxic stress. J Mol Med (Berl) 85:1187-202 (2007) doi:10.1007/s00109-007-0227-9
  Maelfait J and Beyaert R. Emerging role of ubiquitination in antiviral RIG-I signaling. Microbiol Mol Biol Rev 76:33-45 (2012) doi:10.1128/MMBR.05012-11
  Ware CF. Targeting lymphocyte activation through the lymphotoxin and LIGHT pathways. Immunol Rev 223:186-201 (2008) doi:10.1111/j.1600-065X.2008.00629.x
  Schneider K et al. Lymphotoxin and LIGHT signaling pathways and target genes. Immunol Rev 202:49-66 (2004) doi:10.1111/j.0105-2896.2004.00206.x
  Remouchamps C et al. Biology and signal transduction pathways of the Lymphotoxin-alphabeta/LTbetaR system. Cytokine Growth Factor Rev 22:301-10 (2011) doi:10.1016/j.cytogfr.2011.11.007
  Liu S and Chen ZJ. Expanding role of ubiquitination in NF-kappaB signaling. Cell Res 21:6-21 (2011) doi:10.1038/cr.2010.170
  Skaug B et al. The role of ubiquitin in NF-kappaB regulatory pathways. Annu Rev Biochem 78:769-96 (2009) doi:10.1146/annurev.biochem.78.070907.102750
  Wertz IE and Dixit VM. Signaling to NF-kappaB: regulation by ubiquitination. Cold Spring Harb Perspect Biol 2:a003350 (2010) doi:10.1101/cshperspect.a003350
  Karin M and Lin A. NF-kappaB at the crossroads of life and death. Nat Immunol 3:221-7 (2002) doi:10.1038/ni0302-221
  Lin A and Karin M. NF-kappaB in cancer: a marked target. Semin Cancer Biol 13:107-14 (2003) doi:10.1016/S1044-579X(02)00128-1
  Morlon A et al. TAB2, TRAF6 and TAK1 are involved in NF-kappaB activation induced by the TNF-receptor, Edar and its adaptator Edaradd. Hum Mol Genet 14:3751-7 (2005) doi:10.1093/hmg/ddi405
  Sadier A et al. The ectodysplasin pathway: from diseases to adaptations. Trends Genet 30:24-31 (2014) doi:10.1016/j.tig.2013.08.006
  Verhelst K et al. XEDAR activates the non-canonical NF-kappaB pathway. Biochem Biophys Res Commun 465:275-80 (2015) doi:10.1016/j.bbrc.2015.08.019
  McDaniel DK et al. Emerging Roles for Noncanonical NF-kappaB Signaling in the Modulation of Inflammatory Bowel Disease Pathobiology. Inflamm Bowel Dis 22:2265-79 (2016) doi:10.1097/MIB.0000000000000858
  Mikkola ML and Thesleff I. Ectodysplasin signaling in development. Cytokine Growth Factor Rev 14:211-24 (2003) doi:10.1016/S1359-6101(03)00020-0
  Hu Y et al. Caspase cleavage of iASPP potentiates its ability to inhibit p53 and NF-kappaB. Oncotarget 6:42478-90 (2015) doi:10.18632/oncotarget.6478
  PubMed ids linked to this entry: 11875461, 12654254, 12787560, 14657271, 15134788, 15546385, 15905862, 16251197, 16264088, 16356770, 16984817, 17047224, 17098202, 17183360, 17431096, 17607554, 18613837, 18832076, 19203223, 19302050, 19489733, 19726767, 20300215, 21135871, 21173796, 21187855, 21232019, 21772278, 21872579, 22017430, 22017435, 22119011, 22152226, 22390971, 24070496, 26260321, 26646590, 27508514
